Regulon: RbsR regulon
Organism: Proteus mirabilis HI4320
Source: RegPrecise 3
Regulator type: Transcription factor
Regulation mode: repressor
Size: 6 genes in 1 operons
Method: comparative genomics reconstruction; positions are relative to the first gene's start codon
Biological process: Ribose utilization
Effector: Ribose
Regulator family: LacI
Regulator locus tag: PMI0088
Regulog: RbsR - Enterobacteriales

Regulated operons:
- rbsD-rbsA-rbsC-rbsB-rbsK-rbsR. Site: ACAGCGAAACGTTTCGCTGA at -30 (score 7). Genes: rbsD (PMI0093): D-ribose pyranase (D-ribose mutarotase) (EC 5.5.1.n1); rbsA (PMI0092): Ribose ABC transport system, ATP-binding protein RbsA (TC 3.A.1.2.1); rbsC (PMI0091): Ribose ABC transport system, permease protein RbsC (TC 3.A.1.2.1); rbsB (PMI0090): Ribose ABC transport system, periplasmic ribose-binding protein RbsB (TC 3.A.1.2.1); rbsK (PMI0089): Ribokinase (EC 2.7.1.15); rbsR (PMI0088): Transcriptional repressor of ribose utilization, LacI family.
